Data on one enzyme class from the literature (BRENDA) (part 2 of 3)

Inhibitors (-):
- nonchelating 1,7-phenanthroline has little effect on the activity; Streptomyces griseus [Ben-Meir 1993]
- the enzyme activity is completely abolished by metal chelating agents, but can be restored by addition of zinc or cobalt; Staphylococcus aureus [Odintsov 2005]
- very low product inhibition by L-leucine; Streptomyces septatus [Arima 2004]
- 1,10-phenanthroline; Streptomyces griseus [Ben-Meir 1993]
- 1,10-phenanthroline (1 mM, 91% inhibition); Saccharomyces cerevisiae [Herrera-Camacho 2000]
- 1,10-phenanthroline (1 mM, complete inhibition); Saccharomyces cerevisiae [Herrera-Camacho 2004]
- 1,10-phenanthroline (50% inhibition at pI 4.9); Streptomyces griseus [Spungin 1989]
- 4-iodo-L-phenylalanine (weak inhibition, binds at the active site via the two zinc ions displacing the metal ions, binding structure analysis); Streptomyces griseus [Reiland 2004]
- amastatin; Streptomyces griseus, Streptomyces septatus [Papir 1998, Arima 2004]
- antipain (0.01 mg/ml, 93% inhibition); Saccharomyces cerevisiae [Herrera-Camacho 2000]
- bestatin; Streptomyces griseus, Streptomyces septatus [Papir 1998, Arima 2004]
- bestatin (0.004 mg/ml, 94% inhibition); Saccharomyces cerevisiae [Herrera-Camacho 2000]
- bestatin (0.004 mg/ml, complete inhibition); Saccharomyces cerevisiae [Herrera-Camacho 2004]
- bis(p-nitrophenyl)phosphate; Streptomyces griseus [Ercan 2006]
- Ca2+; Streptomyces griseus [Arima 2004]
- Ca2+ (slight inhibition at 1 mM); Streptomyces septatus [Arima 2004]
- Cd2+; Streptomyces griseus, Streptomyces septatus [Arima 2004]
- Chloroquine (5 mM, 79% inhibition); Saccharomyces cerevisiae [Herrera-Camacho 2000]
- Cr2+; Saccharomyces cerevisiae [Herrera-Camacho 2004]
- CrCl2 (1 mM, 83% inhibition in presence of 1 mM CoCl2); Saccharomyces cerevisiae [Herrera-Camacho 2000]
- Cu2+; Streptomyces griseus, Streptomyces septatus, Saccharomyces cerevisiae [Arima 2004, Herrera-Camacho 2004]
- CuCl2 (1 mM, 96% inhibition in presence of 1 mM CoCl2); Saccharomyces cerevisiae [Herrera-Camacho 2000]
- D-phenylalanine; Streptomyces griseus [Papir 1998]
- diisopropylphosphofluoridate (pretreatment, complete inhibition); Streptomyces griseus [Vosbeck 1975]
- EDTA (5 mM, 90% inhibition); Saccharomyces cerevisiae [Herrera-Camacho 2000]
- EDTA (complete inhibition, activity cannot be completely restored by addition of 1 mM CaCl2 alone but together with 0.0001 mM ZnCl2 by 90%); Streptomyces griseus [Spungin 1989]
- EGTA (complete inhibition, activity can be completely restored by addition of 1 mM CaCl2); Streptomyces griseus [Spungin 1989]
- Fe2+; Streptomyces griseus, Streptomyces septatus [Arima 2004]
- fluoride; Streptomyces griseus [Ercan 2010]
- fluoride (uncompetitive inhibitor toward peptide hydrolysis); Streptomyces griseus [Ercan 2006]
- fluoride noncompetitive inhibitor at pH 5.9-8.0, fluoride ion interacts equally with the free enzyme as with the enzyme-substrate complex; Streptomyces griseus [Hershcovitz 2007]
- HgCl2 (5 mM, 98% inhibition in presence of 1 mM CoCl2); Saccharomyces cerevisiae [Herrera-Camacho 2000]
- L-alanine; Streptomyces griseus [Papir 1998]
- L-arginine; Streptomyces griseus [Papir 1998]
- L-aspartate; Streptomyces griseus [Papir 1998]
- L-histidine; Streptomyces griseus [Arima 2006]
- L-leucine; Streptomyces griseus, Streptomyces septatus [Papir 1998, Arima 2004]
- L-leucine (binding mechanism and structure); Streptomyces griseus [Gilboa 2001]
- L-leucine (very low product inhibition); Streptomyces griseus [Arima 2004]
- L-leucine chloromethyl ketone; Streptomyces griseus [Papir 1998]
- L-methionine; Streptomyces griseus [Papir 1998]
- L-methionine (binding mechanism and structure); Streptomyces griseus [Gilboa 2001]
- L-phenylalanine; Streptomyces griseus [Papir 1998]
- L-phenylalanine (binding mechanism and structure); Streptomyces griseus [Gilboa 2001]
- L-phenylalanine chloromethyl ketone; Streptomyces griseus [Papir 1998]
- L-serine; Streptomyces griseus [Arima 2006]
- L-tryptophan (weak inhibition, binds at the active site via the two zinc ions displacing the metal ions, binding structure analysis); Streptomyces griseus [Reiland 2004]
- Leu-hydroxamate (1 mM, 73% inhibition); Saccharomyces cerevisiae [Herrera-Camacho 2000]
- leucine (product inhibition occurs in peptide hydrolysis); Streptomyces griseus [Ercan 2006]
- leucine (weak inhibitor, binding structure, overview); Streptomyces griseus [Gilboa 2000]
- leupeptin (0.01 mg/ml, 51% inhibition); Saccharomyces cerevisiae [Herrera-Camacho 2000]
- Lys-hydroxamate (1 mM, 80% inhibition); Saccharomyces cerevisiae [Herrera-Camacho 2004]
- Lys-hydroxamate (1 mM, 81% inhibition); Saccharomyces cerevisiae [Herrera-Camacho 2000]
- methionine (weak inhibitor, binding structure, overview); Streptomyces griseus [Gilboa 2000]
- Mg2+; Streptomyces griseus [Arima 2004]
- Mg2+ (slight inhibition at 0.1-1 mM); Streptomyces septatus [Arima 2004]
- MgSO4 (1 mM, 24% inhibition in presence of 1 mM CoCl2); Saccharomyces cerevisiae [Herrera-Camacho 2000]
- Mn2+; Streptomyces griseus, Streptomyces septatus [Arima 2004]
- MnSO4 (1 mM, 26% inhibition in presence of 1 mM CoCl2); Saccharomyces cerevisiae [Herrera-Camacho 2000]
- Ni2+; Streptomyces griseus, Streptomyces septatus, Saccharomyces cerevisiae [Arima 2004, Herrera-Camacho 2004]
- NiSO4 (1 mM, 40% inhibition in presence of 1 mM CoCl2); Saccharomyces cerevisiae [Herrera-Camacho 2000]
- nitrilotriacetic acid (5 mM, 95% inhibition); Saccharomyces cerevisiae [Herrera-Camacho 2000]
- p-hydroxymercuribenzoate (5 mM, 90% inhibition); Saccharomyces cerevisiae [Herrera-Camacho 2000]
- phenylalanine (weak inhibitor, binding structure, overview); Streptomyces griseus [Gilboa 2000]
- phenylmethylsulfonyl fluoride (1 mM, 95% inhibition); Saccharomyces cerevisiae [Herrera-Camacho 2000]
- phosphate; Streptomyces griseus [Hershcovitz 2007]
- phosphate (noncompetitive inhibitor with peptide substrates, the enzyme-substrate-inhibitor ternary complex is inactive, but phosphate is a competitive inhibitor toward bis(p-nitrophenyl)phosphate hydrolysis, with Ki ranging from 2.31 to 315 mM at pH 5.0-9.0); Streptomyces griseus [Ercan 2006]
- PMSF (1 mM, complete inhibition); Saccharomyces cerevisiae [Herrera-Camacho 2004]
- tosyl-lysine chloromethyl ketone (2 mM, 80% inhibition); Saccharomyces cerevisiae [Herrera-Camacho 2004]
- tosyl-lysine chloromethyl ketone (5 mM, 94% inhibition); Saccharomyces cerevisiae [Herrera-Camacho 2000]
- Zn2+; Streptomyces griseus, Streptomyces septatus, Saccharomyces cerevisiae [Arima 2004, Herrera-Camacho 2004]
- ZnCl2 (1 mM, 70% inhibition in presence of 1 mM CoCl2); Saccharomyces cerevisiae [Herrera-Camacho 2000]

Ki:
- inhibition kinetics; Streptomyces griseus [Ercan 2006]
- 0.000011 mM for amastatin (pH 8.0, 37°C, recombinant enzyme); Streptomyces griseus [Arima 2004]
- 0.000016 mM for amastatin (pH 8.0, 30°C, in presence of Ca2+); Streptomyces griseus [Papir 1998]
- 0.0005 mM for L-leucine chloromethyl ketone (pH 8.0, 30°C, in presence of Ca2+); Streptomyces griseus [Papir 1998]
- 0.00055 mM for amastatin (pH 8.0, 30°C, in absence of Ca2+); Streptomyces griseus [Papir 1998]
- 0.00079 mM for amastatin (pH 8.0, 37°C, recombinant enzyme); Streptomyces septatus [Arima 2004]
- 0.0019 mM for L-phenylalanine chloromethyl ketone (pH 8.0, 30°C, in presence of Ca2+); Streptomyces griseus [Papir 1998]
- 0.0026 mM for bestatin (pH 8.0, 30°C, in presence of Ca2+); Streptomyces griseus [Papir 1998]
- 0.0039 mM for bestatin (pH 8.0, 37°C, recombinant enzyme); Streptomyces griseus [Arima 2004]
- 0.0053 mM for L-phenylalanine chloromethyl ketone (pH 8.0, 30°C, in absence of Ca2+); Streptomyces griseus [Papir 1998]
- 0.0054 mM for bestatin (pH 8.0, 30°C, in absence of Ca2+); Streptomyces griseus [Papir 1998]
- 0.0055 mM for L-leucine chloromethyl ketone (pH 8.0, 30°C, in absence of Ca2+); Streptomyces griseus [Papir 1998]
- 0.065 mM for bestatin (pH 8.0, 37°C, recombinant enzyme); Streptomyces septatus [Arima 2004]
- 1.1 mM for fluoride (substrate Leu-4-nitroanilide, in presence of Mn-Mn-homo-dinuclear aminopeptidase); Streptomyces griseus [Ercan 2010]
- 10.3 mM for leucine (pH 8.0, 30°C); Streptomyces griseus [Ercan 2006]
- 100 mM for L-leucine (above, pH 8.0, 37°C, recombinant enzyme); Streptomyces septatus [Arima 2004]
- 108 mM for fluoride (substrate Leu-4-nitroanilide, in presence of Zn-Zn-homo-dinuclear aminopeptidase); Streptomyces griseus [Ercan 2010]
- 12.4 mM for L-leucine (pH 8.0, 30°C, in presence of Ca2+); Streptomyces griseus [Papir 1998]
- 12.7 mM for L-phenylalanine (pH 8.0, 30°C, in presence of Ca2+); Streptomyces griseus [Papir 1998]
- 12.8 mM for L-leucine (pH 6.5, 30°C, in presence of Ca2+); Streptomyces griseus [Papir 1998]
- 17 mM for fluoride (substrate Leu-4-nitroanilide, in presence of Mn-Co-hetero-dinuclear aminopeptidase); Streptomyces griseus [Ercan 2010]
- 2.31 mM for bis(p-nitrophenyl)phosphate (pH 5.0, 30°C); Streptomyces griseus [Ercan 2006]
- 28 mM for fluoride (substrate Leu-4-nitroanilide, in presence of Co-Co-homo-dinuclear aminopeptidase); Streptomyces griseus [Ercan 2010]
- 29 mM for L-leucine (above, pH 8.0, 37°C, recombinant enzyme); Streptomyces griseus [Arima 2004]
- 36.6 mM for D-phenylalanine (pH 8.0, 30°C, in presence of Ca2+); Streptomyces griseus [Papir 1998]
- 70 mM for fluoride (substrate Leu-4-nitroanilide, in presence of Mn-Zn-hetero-dinuclear aminopeptidase); Streptomyces griseus [Ercan 2010]
- 75 mM for fluoride (substrate Leu-4-nitroanilide, in presence of Mn-Ni-hetero-dinuclear aminopeptidase); Streptomyces griseus [Ercan 2010]
- 8.7 mM for L-methionine (pH 8.0, 30°C, in presence of Ca2+); Streptomyces griseus [Papir 1998]
- 82 mM for fluoride (substrate Leu-4-nitroanilide, in presence of Ni-Ni-homo-dinuclear aminopeptidase); Streptomyces griseus [Ercan 2010]
- 9.1 mM for L-methionine (pH 6.5, 30°C, in presence of Ca2+); Streptomyces griseus [Papir 1998]

KM:
- kinetic analysis, effects of pH, solvent isotope effects, overview; Streptomyces griseus [Ercan 2006]
- kinetics; Streptomyces griseus [Ben-Meir 1993, Papir 1998]
- kinetics and thermodynamics; Streptomyces griseus [Hasselgren 2001]
- kinetics of recombinant wild-type and F221 mutant enzymes; Streptomyces septatus [Arima 2005]
- 0.00229 mM for Leu-4-nitroanilide (in presence of Ni-Ni-homo-dinuclear aminopeptidase); Streptomyces griseus [Ercan 2010]
- 0.00242 mM for Leu-4-nitroanilide (in presence of Mn-Ni-hetero-dinuclear aminopeptidase); Streptomyces griseus [Ercan 2010]
- 0.093 mM for Leu-4-nitroanilide (in presence of Co-Co-homo-dinuclear aminopeptidase); Streptomyces griseus [Ercan 2010]
- 0.15 mM for Leu-4-nitroanilide (in presence of Mn-Co-hetero-dinuclear aminopeptidase); Streptomyces griseus [Ercan 2010]
- 0.16 mM for Arg-4-nitroanilide; Saccharomyces cerevisiae [Herrera-Camacho 2004]
- 0.16 mM for Arg-4-nitroanilide (37°C, 0.5 mM CoCl2); Saccharomyces cerevisiae [Herrera-Camacho 2000]
- 0.16 mM for Lys-4-nitroanilide; Saccharomyces cerevisiae [Herrera-Camacho 2004]
- 0.16 mM for Lys-4-nitroanilide (37°C, 0.5 mM CoCl2); Saccharomyces cerevisiae [Herrera-Camacho 2000]
- 0.18 mM for Val-4-nitroanilide (pH 8.0, 30°C); Streptomyces griseus [Ercan 2006]
- 0.19 mM for Leu-4-nitroanilide (in presence of Mn-Cd-hetero-dinuclear aminopeptidase); Streptomyces griseus [Ercan 2010]
- 0.213 mM for Leu-4-nitroanilide (in presence of Cd-Cd-homo-dinuclear aminopeptidase); Streptomyces griseus [Ercan 2010]
- 0.25 mM for L-Leu-4-nitroanilide (pH 8.0, 37°C, recombinant mutant F221I); Streptomyces septatus [Arima 2005]
- 0.33 mM for L-Leu-4-nitroanilide (pH 8.0, 37°C, recombinant enzyme, in absence of Ca2+); Streptomyces septatus [Arima 2004]
- 0.34 mM for L-Leu-4-nitroanilide (pH 8.0, 37°C, recombinant enzyme, in presence of Ca2+); Streptomyces septatus [Arima 2004]
- 0.34 mM for L-Phe-4-nitroanilide (pH 8.0, 37°C, recombinant wild-type enzyme); Streptomyces septatus [Arima 2005]
- 0.36 mM for L-Leu-4-nitroanilide (pH 8.0, 37°C, recombinant wild-type enzyme); Streptomyces septatus [Arima 2005]
- 0.44 mM for L-Phe-4-nitroanilide (pH 8.0, 37°C, recombinant mutant F221A); Streptomyces septatus [Arima 2005]
- 0.45 mM for Leu-4-nitroanilide (pH 8.0, 30°C); Streptomyces griseus [Ercan 2006]
- 0.53 mM for L-Val-4-nitroanilide (pH 8.0, 30°C); Streptomyces griseus [Ben-Meir 1993]
- 0.55 mM for L-leucine-4-nitroanilide (pH 8.0, 30°C, in presence of Ca2+); Streptomyces griseus [Papir 1998]
- 0.58 mM for L-Leu-4-nitroanilide (pH 8.0, 30°C); Streptomyces griseus [Ben-Meir 1993]
- 0.58 mM for Met-4-nitroanilide (pH 8.0, 30°C); Streptomyces griseus [Ercan 2006]
- 0.65 mM for L-Leu-4-nitroanilide (pH 8.0, 37°C, recombinant enzyme, in presence of Ca2+); Streptomyces griseus [Arima 2004]
- 0.67 mM for L-leucine-4-nitroanilide (pH 8.0, 22°C, native aminopeptidases 1 and 2); Streptomyces griseus [Vosbeck 1975]
- 0.68 mM for L-Leu-4-nitroanilide (pH 8.0, 37°C, recombinant mutant F221A); Streptomyces septatus [Arima 2005]
- 0.72 mM for L-leucine-4-nitroanilide (pH 8.0, 22°C, acetylated aminopeptidases 1 and 2); Streptomyces griseus [Vosbeck 1975]
- 0.79 mM for L-valine-4-nitroanilide (pH 8.0, 30°C, in presence of Ca2+); Streptomyces griseus [Papir 1998]
- 0.88 mM for Leu-4-nitroanilide (in presence of Mn-Mn-homo-dinuclear aminopeptidase); Streptomyces griseus [Ercan 2010]
- 1.4 mM for Gly-4-nitroanilide (pH 8.0, 30°C); Streptomyces griseus [Ercan 2006]
- 1.85 mM for L-Phe-4-nitroanilide (pH 8.0, 37°C, recombinant mutant F221I); Streptomyces septatus [Arima 2005]
- 10.6 mM for bis(4-nitrophenyl) phosphate (in presence of Ni-Ni-homo-dinuclear aminopeptidase); Streptomyces griseus [Ercan 2010]
- 10.6 mM for bis(4-nitrophenyl) phosphate (pH 8.0, 30°C, Ni2+-enzyme); Streptomyces sp. [Ercan 2000]
- 11 mM for bis(4-nitrophenyl) phosphate (in presence of Mn-Cd-hetero-dinuclear aminopeptidase); Streptomyces griseus [Ercan 2010]
- 12 mM for bis(4-nitrophenyl) phosphate (pH 8.0, 30°C, Mn2+-enzyme); Streptomyces sp. [Ercan 2000]
- 12.3 mM for bis(4-nitrophenyl) phosphate (in presence of Mn-Mn-homo-dinuclear aminopeptidase); Streptomyces griseus [Ercan 2010]
- 12.8 mM for bis(4-nitrophenyl) phosphate (in presence of Mn-Ni-hetero-dinuclear aminopeptidase); Streptomyces griseus [Ercan 2010]
- 12.8 mM for L-Phe-O-methyl ester (pH 8.0, 37°C, recombinant mutant F221A); Streptomyces septatus [Arima 2005]
- 14.9 mM for 4-nitrophenyl phenylphosphonate (pH 8.0, 50°C, Zn2+-enzyme); Streptomyces sp. [Ercan 2000]
- 15.6 mM for L-Leu-NH2 (pH 8.0, 37°C, recombinant wild-type enzyme); Streptomyces septatus [Arima 2005]
- 15.8 mM for L-Leu-O-methyl ester (pH 8.0, 37°C, recombinant wild-type enzyme); Streptomyces septatus [Arima 2005]
- 16.1 mM for L-Leu-O-methyl ester (pH 8.0, 37°C, recombinant mutant F221I); Streptomyces septatus [Arima 2005]
- 2.15 mM for L-valine-4-nitroanilide (pH 8.0, 30°C, in absence of Ca2+); Streptomyces griseus [Papir 1998]
- 2.3 mM for L-Leu-4-nitroanilide (pH 8.0, 37°C, recombinant enzyme, in absence of Ca2+); Streptomyces griseus [Arima 2004]
- 2.4 mM for 4-nitrophenyl phenylphosphonate (pH 8.0, 50°C, Cd2+-enzyme); Streptomyces sp. [Ercan 2000]
- 2.54 mM for L-Leu-4-nitroanilide (pH 8.0, 37°C, recombinant mutant D3A/D262G, in absence of Ca2+); Streptomyces griseus [Arima 2006]
- 2.61 mM for L-Leu-4-nitroanilide (pH 8.0, 37°C, recombinant wild-type enzyme, in absence of Ca2+); Streptomyces griseus [Arima 2006]
- 2.97 mM for L-leucine-4-nitroanilide (pH 8.0, 30°C, in absence of Ca2+); Streptomyces griseus [Papir 1998]
- 24.2 mM for L-Phe-NH2 (pH 8.0, 37°C, recombinant mutant F221I); Streptomyces septatus [Arima 2005]
- 3 mM for 4-nitrophenyl phenylphosphonate (pH 8.0, 50°C, Ni2+-enzyme); Streptomyces sp. [Ercan 2000]
- 3.27 mM for Leu-4-nitroanilide (in presence of Zn-Zn-homo-dinuclear aminopeptidase); Streptomyces griseus [Ercan 2010]
- 3.31 mM for Leu-4-nitroanilide (in presence of Mn-Zn-hetero-dinuclear aminopeptidase); Streptomyces griseus [Ercan 2010]
- 3.4 mM for bis(p-nitrophenyl)phosphate (pH 8.0, 30°C); Streptomyces griseus [Ercan 2006]
- 3.47 mM for L-Leu-4-nitroanilide (pH 8.0, 37°C, recombinant mutant E196A, in presence of Ca2+); Streptomyces griseus [Arima 2006]
- 3.79 mM for L-Leu-4-nitroanilide (pH 8.0, 37°C, recombinant mutant E196A, in absence of Ca2+); Streptomyces griseus [Arima 2006]
- 3.8 mM for bis(4-nitrophenyl) phosphate (in presence of Mn-Zn-hetero-dinuclear aminopeptidase); Streptomyces griseus [Ercan 2010]
- 3.84 mM for L-alanine-4-nitroanilide (pH 8.0, 30°C, in presence of Ca2+); Streptomyces griseus [Papir 1998]
- 3.9 mM for bis(4-nitrophenyl) phosphate (in presence of Mn-Co-hetero-dinuclear aminopeptidase); Streptomyces griseus [Ercan 2010]
- 3.91 mM for L-Leu-4-nitroanilide (pH 8.0, 37°C, recombinant chimeric mutant, in presence of Ca2+); Streptomyces griseus [Arima 2006]
- 4.02 mM for L-Leu-4-nitroanilide (pH 8.0, 37°C, recombinant chimeric mutant, in absence of Ca2+); Streptomyces griseus [Arima 2006]
- 4.02 mM for L-Leu-4-nitroanilide (pH 8.0, 37°C, recombinant wild-type enzyme, in presence of Ca2+); Streptomyces griseus [Arima 2006]
- 4.07 mM for L-Leu-4-nitroanilide (pH 8.0, 37°C, recombinant mutant D3A/D262G, in presence of Ca2+); Streptomyces griseus [Arima 2006]
- 4.08 mM for L-Ala-4-nitroanilide (pH 8.0, 30°C); Streptomyces griseus [Ben-Meir 1993]
- 4.5 mM for bis(4-nitrophenyl) phosphate (in presence of Zn-Zn-homo-dinuclear aminopeptidase); Streptomyces griseus [Ercan 2010]
- 4.5 mM for bis(4-nitrophenyl) phosphate (pH 8.0, 30°C, Zn2+-enzyme); Streptomyces sp. [Ercan 2000]
- 4.81 mM for L-alanine-4-nitroanilide (pH 8.0, 30°C, in absence of Ca2+); Streptomyces griseus [Papir 1998]
- 4.9 mM for 4-nitrophenyl phenylphosphonate (pH 8.0, 50°C, Mn2+-enzyme); Streptomyces sp. [Ercan 2000]
- 42.7 mM for L-Leu-NH2 (pH 8.0, 37°C, recombinant mutant F221A); Streptomyces septatus [Arima 2005]
- 5 mM for Lys-4-nitroanilide (pH 8.0, 30°C); Streptomyces griseus [Ercan 2006]
- 6.9 mM for L-Phe-O-methyl ester (pH 8.0, 37°C, recombinant wild-type enzyme); Streptomyces septatus [Arima 2005]
- 6.98 mM for L-Phe-NH2 (pH 8.0, 37°C, recombinant wild-type enzyme); Streptomyces septatus [Arima 2005]
- 7.68 mM for L-Phe-NH2 (pH 8.0, 37°C, recombinant mutant F221A); Streptomyces septatus [Arima 2005]
- 7.8 mM for Ala-4-nitroanilide (pH 8.0, 30°C); Streptomyces griseus [Ercan 2006]
- 7.9 mM for 4-nitrophenyl phenylphosphonate (pH 8.0, 50°C, Co2+-enzyme); Streptomyces sp. [Ercan 2000]
- 8.31 mM for L-Leu-NH2 (pH 8.0, 37°C, recombinant mutant F221I); Streptomyces septatus [Arima 2005]
- 9.5 mM for bis(4-nitrophenyl) phosphate (in presence of Co-Co-homo-dinuclear aminopeptidase); Streptomyces griseus [Ercan 2010]
- 9.5 mM for bis(4-nitrophenyl) phosphate (pH 8.0, 30°C, Co2+-enzyme); Streptomyces sp. [Ercan 2000]
- 9.7 mM for bis(4-nitrophenyl) phosphate (in presence of Cd-Cd-homo-dinuclear aminopeptidase); Streptomyces griseus [Ercan 2010]
- 9.7 mM for bis(4-nitrophenyl) phosphate (pH 8.0, 30°C, Cd2+-enzyme); Streptomyces sp. [Ercan 2000]

kcat:
- 0.0033 s-1 for 4-nitrophenyl phenylphosphonate (pH 8.0, 50°C, Ni2+-enzyme); Streptomyces sp. [Ercan 2000]
- 0.0064 s-1 for bis(4-nitrophenyl) phosphate (in presence of Mn-Ni-hetero-dinuclear aminopeptidase); Streptomyces griseus [Ercan 2010]
- 0.01 s-1 for 4-nitrophenyl phenylphosphonate (pH 8.0, 50°C, Mn2+-enzyme); Streptomyces sp. [Ercan 2000]
- 0.01 s-1 for bis(4-nitrophenyl) phosphate (in presence of Ni-Ni-homo-dinuclear aminopeptidase); Streptomyces griseus [Ercan 2010]
- 0.01 s-1 for bis(4-nitrophenyl) phosphate (pH 8.0, 30°C, Ni2+-enzyme); Streptomyces sp. [Ercan 2000]
- 0.014 s-1 for 4-nitrophenyl phenylphosphonate (pH 8.0, 50°C, Zn2+-enzyme); Streptomyces sp. [Ercan 2000]
- 0.016 s-1 for bis(4-nitrophenyl) phosphate (in presence of Mn-Cd-hetero-dinuclear aminopeptidase); Streptomyces griseus [Ercan 2010]
- 0.017 s-1 for 4-nitrophenyl phenylphosphonate (pH 8.0, 50°C, Cd2+-enzyme); Streptomyces sp. [Ercan 2000]
- 0.022 s-1 for 4-nitrophenyl phenylphosphonate (pH 8.0, 50°C, Co2+-enzyme); Streptomyces sp. [Ercan 2000]
- 0.043 s-1 for bis(4-nitrophenyl) phosphate (in presence of Cd-Cd-homo-dinuclear aminopeptidase); Streptomyces griseus [Ercan 2010]
- 0.043 s-1 for bis(4-nitrophenyl) phosphate (pH 8.0, 30°C, Cd2+-enzyme); Streptomyces sp. [Ercan 2000]
- 0.0433 s-1 for Leu-4-nitroanilide (in presence of Ni-Ni-homo-dinuclear aminopeptidase); Streptomyces griseus [Ercan 2010]
- 0.0505 s-1 for Leu-4-nitroanilide (in presence of Mn-Ni-hetero-dinuclear aminopeptidase); Streptomyces griseus [Ercan 2010]
- 0.081 s-1 for bis(4-nitrophenyl) phosphate (in presence of Mn-Mn-homo-dinuclear aminopeptidase); Streptomyces griseus [Ercan 2010]
- 0.087 s-1 for bis(4-nitrophenyl) phosphate (in presence of Mn-Co-hetero-dinuclear aminopeptidase); Streptomyces griseus [Ercan 2010]
- 0.1 s-1 for bis(4-nitrophenyl) phosphate (in presence of Mn-Zn-hetero-dinuclear aminopeptidase); Streptomyces griseus [Ercan 2010]
- 0.13 s-1 for L-valine-4-nitroanilide (pH 8.0, 30°C, in absence of Ca2+); Streptomyces griseus [Papir 1998]
- 0.191 s-1 for L-Val-4-nitroanilide (pH 8.0, 30°C); Streptomyces griseus [Ben-Meir 1993]
- 0.21 s-1 for bis(4-nitrophenyl) phosphate (pH 8.0, 30°C, Mn2+-enzyme); Streptomyces sp. [Ercan 2000]
- 0.26 s-1 for L-valine-4-nitroanilide (pH 8.0, 30°C, in presence of Ca2+); Streptomyces griseus [Papir 1998]
- 0.28 s-1 for Val-4-nitroanilide (pH 8.0, 30°C); Streptomyces griseus [Ercan 2006]
- 0.42 s-1 for bis(p-nitrophenyl)phosphate (pH 8.0, 30°C); Streptomyces griseus [Ercan 2006]
- 0.45 s-1 for bis(4-nitrophenyl) phosphate (in presence of Zn-Zn-homo-dinuclear aminopeptidase); Streptomyces griseus [Ercan 2010]
- 0.45 s-1 for bis(4-nitrophenyl) phosphate (pH 8.0, 30°C, Zn2+-enzyme); Streptomyces sp. [Ercan 2000]
- 0.47 s-1 for L-alanine-4-nitroanilide (pH 8.0, 30°C, in absence of Ca2+); Streptomyces griseus [Papir 1998]
- 0.49 s-1 for L-Leu-4-nitroanilide (pH 8.0, 37°C, recombinant mutant E196A, in presence of Ca2+); Streptomyces griseus [Arima 2006]
- 0.55 s-1 for L-Leu-4-nitroanilide (pH 8.0, 37°C, recombinant mutant E196A, in absence of Ca2+); Streptomyces griseus [Arima 2006]
- 0.64 s-1 for L-Phe-O-methyl ester (pH 8.0, 37°C, recombinant wild-type enzyme); Streptomyces septatus [Arima 2005]
- 0.74 s-1 for bis(4-nitrophenyl) phosphate (in presence of Co-Co-homo-dinuclear aminopeptidase); Streptomyces griseus [Ercan 2010]
- 0.74 s-1 for bis(4-nitrophenyl) phosphate (pH 8.0, 30°C, Co2+-enzyme); Streptomyces sp. [Ercan 2000]
- 0.97 s-1 for L-Leu-4-nitroanilide (pH 8.0, 37°C, recombinant wild-type enzyme, in presence of Ca2+); Streptomyces griseus [Arima 2006]
- 1.08 s-1 for L-Leu-4-nitroanilide (pH 8.0, 37°C, recombinant mutant D3A/D262G, in presence of Ca2+); Streptomyces griseus [Arima 2006]
- 1.1 s-1 for Gly-4-nitroanilide (pH 8.0, 30°C); Streptomyces griseus [Ercan 2006]
- 1.31 s-1 for L-leucine-4-nitroanilide (pH 8.0, 30°C, in absence of Ca2+); Streptomyces griseus [Papir 1998]
- 1.5 s-1 for Leu-4-nitroanilide (in presence of Mn-Cd-hetero-dinuclear aminopeptidase); Streptomyces griseus [Ercan 2010]
- 1.68 s-1 for Leu-4-nitroanilide (in presence of Cd-Cd-homo-dinuclear aminopeptidase); Streptomyces griseus [Ercan 2010]
- 1.71 s-1 for L-Ala-4-nitroanilide (pH 8.0, 30°C); Streptomyces griseus [Ben-Meir 1993]
- 1.81 s-1 for L-alanine-4-nitroanilide (pH 8.0, 30°C, in presence of Ca2+); Streptomyces griseus [Papir 1998]
- 10.7 s-1 for L-Phe-NH2 (pH 8.0, 37°C, recombinant mutant F221I); Streptomyces septatus [Arima 2005]
- 101 s-1 for Leu-4-nitroanilide (in presence of Zn-Zn-homo-dinuclear aminopeptidase); Streptomyces griseus [Ercan 2010]
- 104 s-1 for L-Leu-NH2 (pH 8.0, 37°C, recombinant wild-type enzyme); Streptomyces septatus [Arima 2005]
- 108 s-1 for L-Leu-4-nitroanilide (pH 8.0, 37°C, recombinant mutant F221I); Streptomyces septatus [Arima 2005]
- 111 s-1 for L-leucine-4-nitroanilide (pH 8.0, 22°C, native aminopeptidases 2); Streptomyces griseus [Vosbeck 1975]
- 115 s-1 for L-Phe-NH2 (pH 8.0, 37°C, recombinant mutant F221A); Streptomyces septatus [Arima 2005]
- 116 s-1 for L-leucine-4-nitroanilide (pH 8.0, 22°C, acetylated aminopeptidases 1); Streptomyces griseus [Vosbeck 1975]
- 142 s-1 for L-Leu-O-methyl ester (pH 8.0, 37°C, recombinant wild-type enzyme); Streptomyces septatus [Arima 2005]
- 153 s-1 for L-leucine-4-nitroanilide (pH 8.0, 22°C, native aminopeptidases 1); Streptomyces griseus [Vosbeck 1975]
- 155 s-1 for L-Leu-NH2 (pH 8.0, 37°C, recombinant mutant F221I); Streptomyces septatus [Arima 2005]
- 169 s-1 for L-Leu-O-methyl ester (pH 8.0, 37°C, recombinant mutant F221I); Streptomyces septatus [Arima 2005]
- 17.6 s-1 for L-Phe-4-nitroanilide (pH 8.0, 37°C, recombinant wild-type enzyme); Streptomyces septatus [Arima 2005]
- 19.3 s-1 for L-Phe-4-nitroanilide (pH 8.0, 37°C, recombinant mutant F221I); Streptomyces septatus [Arima 2005]
- 2.12 s-1 for L-Leu-4-nitroanilide (pH 8.0, 37°C, recombinant wild-type enzyme, in absence of Ca2+); Streptomyces griseus [Arima 2006]
- 2.71 s-1 for L-Leu-4-nitroanilide (pH 8.0, 37°C, recombinant mutant D3A/D262G, in absence of Ca2+); Streptomyces griseus [Arima 2006]
- 2.8 s-1 for Lys-4-nitroanilide (pH 8.0, 30°C); Streptomyces griseus [Ercan 2006]
- 2.94 s-1 for L-Ala-4-nitroanilide (pH 8.0, 30°C); Streptomyces griseus [Ben-Meir 1993]
- 2.94 s-1 for L-alanine-4-nitroanilide (pH 8.0, 30°C, in presence of Ca2+); Streptomyces griseus [Papir 1998]
- 223 s-1 for L-Leu-4-nitroanilide (pH 8.0, 37°C, recombinant enzyme, in presence of Ca2+); Streptomyces griseus [Arima 2004]
- 224 s-1 for L-Phe-O-methyl ester (pH 8.0, 37°C, recombinant mutant F221A); Streptomyces septatus [Arima 2005]
- 229 s-1 for L-Phe-4-nitroanilide (pH 8.0, 37°C, recombinant mutant F221A); Streptomyces septatus [Arima 2005]
- 27.5 s-1 for Leu-4-nitroanilide (in presence of Mn-Mn-homo-dinuclear aminopeptidase); Streptomyces griseus [Ercan 2010]
- 3-6 s-1 for L-Leu-4-nitroanilide (pH 8.0, 37°C, recombinant mutant D3A/D262G, in absence of Ca2+); Streptomyces griseus [Arima 2006]
- 31.7 s-1 for L-Leu-NH2 (pH 8.0, 37°C, recombinant mutant F221A); Streptomyces septatus [Arima 2005]
- 34 s-1 for L-Leu-4-nitroanilide (pH 8.0, 37°C, recombinant mutant F221A); Streptomyces septatus [Arima 2005]
- 37.4 s-1 for Leu-4-nitroanilide (in presence of Mn-Co-hetero-dinuclear aminopeptidase); Streptomyces griseus [Ercan 2010]
- 391 s-1 for L-Leu-4-nitroanilide (pH 8.0, 30°C); Streptomyces griseus [Ben-Meir 1993]
- 4.72 s-1 for L-Leu-4-nitroanilide (pH 8.0, 37°C, recombinant chimeric mutant, in presence of Ca2+); Streptomyces griseus [Arima 2006]
- 4.9 s-1 for Ala-4-nitroanilide (pH 8.0, 30°C); Streptomyces griseus [Ercan 2006]
- 41 s-1 for Leu-4-nitroanilide (in presence of Co-Co-homo-dinuclear aminopeptidase); Streptomyces griseus [Ercan 2010]
- 41.5 s-1 for L-Leu-4-nitroanilide (pH 8.0, 37°C, recombinant enzyme, in absence of Ca2+); Streptomyces septatus [Arima 2004]
- 42.1 s-1 for L-Leu-4-nitroanilide (pH 8.0, 37°C, recombinant enzyme, in presence of Ca2+); Streptomyces septatus [Arima 2004]
- 43.3 s-1 for Met-4-nitroanilide (pH 8.0, 30°C); Streptomyces griseus [Ercan 2006]
- 43.8 s-1 for L-Phe-NH2 (pH 8.0, 37°C, recombinant wild-type enzyme); Streptomyces septatus [Arima 2005]
- 5.2 s-1 for L-Leu-4-nitroanilide (pH 8.0, 37°C, recombinant chimeric mutant, in absence of Ca2+); Streptomyces griseus [Arima 2006]
- 54.3 s-1 for L-Phe-O-methyl ester (pH 8.0, 37°C, recombinant wild-type enzyme); Streptomyces septatus [Arima 2005]
- 64.2 s-1 for L-Leu-O-methyl ester (pH 8.0, 37°C, recombinant wild-type enzyme); Streptomyces septatus [Arima 2005]
- 65.9 s-1 for L-Leu-4-nitroanilide (pH 8.0, 37°C, recombinant wild-type enzyme); Streptomyces septatus [Arima 2005]
- 657 s-1 for Leu-4-nitroanilide (pH 8.0, 30°C); Streptomyces griseus [Ercan 2006]
- 75 s-1 for L-leucine-4-nitroanilide (pH 8.0, 22°C, acetylated aminopeptidases 2); Streptomyces griseus [Vosbeck 1975]
- 75.3 s-1 for L-Leu-4-nitroanilide (pH 8.0, 37°C, recombinant enzyme, in absence of Ca2+); Streptomyces griseus [Arima 2004]
- 92.8 s-1 for Leu-4-nitroanilide (in presence of Mn-Zn-hetero-dinuclear aminopeptidase); Streptomyces griseus [Ercan 2010]

Enzyme: EC 3.4.11.24: aminopeptidase S.

References:
[Gilboa 2000] Gilboa, R.; Greenblatt, H.M.; Perach, M.; Spungin-Bialik, A.; Lessel, U.; Wohlfahrt, G.; Schomburg, D.; Blumberg, S.; Shoham, G. Interactions of Streptomyces griseus aminopeptidase with a methionine product analogue: a structural study at 1.53 A resolution (2000), Acta Crystallogr. Sect. D, D56, 551-558.
[Spungin 1989] Spungin, A.; Blumberg, S. Streptomyces griseus aminopeptidase is a calcium-activated zinc metalloprotein. Purification and properties of the enzyme (1989), Eur. J. Biochem., 183, 471-477.
[Ben-Meir 1993] Ben-Meir, D.; Spungin, A.; Ashkenazi, R.; Blumberg, S. Specificity of Streptomyces griseus aminopeptidase and modulation of activity by divalent metal ion binding and substitution (1993), Eur. J. Biochem., 212, 107-112.
[Papir 1998] Papir, G.; Spungin-Bialik, A.; Ben-Meir, D.; Fudim, E.; Gilboa, R.; Greenblatt, H.M.; Shoham, G.; Lessel, U.; Schomburg, D.; Ashkenazi, R.; Blumberg, S. Inhibition of Streptomyces griseus aminopeptidase and effects of calcium ions on catalysis and binding--comparisons with the homologous enzyme Aeromonas proteolytica aminopeptidase (1998), Eur. J. Biochem., 258, 313-319.
[Vosbeck 1975] Vosbeck, K.D.; Greenberg, B.D.; Awad, W.M., Jr. The proteolytic enzymes of the K-1 strain of Streptomyces griseus obtained from a commercial preparation (Pronase). Specificity and immobilization of aminopeptidase (1975), J. Biol. Chem., 250, 3981-3987.
[Gilboa 2001] Gilboa, R.; Spungin-Bialik, A.; Wohlfahrt, G.; Schomburg, D.; Blumberg, S.; Shoham, G. Interactions of Streptomyces griseus aminopeptidase with amino acid reaction products and their implications toward a catalytic mechanism (2001), Proteins, 44, 490-504.
[Reiland 2004] Reiland, V.; Gilboa, R.; Spungin-Bialik, A.; Schomburg, D.; Shoham, Y.; Blumberg, S.; Shoham, G. Binding of inhibitory aromatic amino acids to Streptomyces griseus aminopeptidase (2004), Acta Crystallogr. Sect. D, 60, 1738-1746.
[Arima 2005] Arima, J.; Uesugi, Y.; Iwabuchi, M.; Hatanaka, T. Alteration of leucine aminopeptidase from Streptomyces septatus TH-2 to phenylalanine aminopeptidase by site-directed mutagenesis (2005), Appl. Environ. Microbiol., 71, 7229-7235.
[Arima 2004] Arima, J.; Iwabuchi, M.; Hatanaka, T. Gene cloning and overproduction of an aminopeptidase from Streptomyces septatus TH-2, and comparison with a calcium-activated enzyme from Streptomyces griseus (2004), Biochem. Biophys. Res. Commun., 317, 531-538.
[Ercan 2000] Ercan, A.; Park, H.I.; Ming, L.J. Remarkable enhancement of the hydrolyses of phosphoesters by dinuclear centers: Streptomyces aminopeptidase as a 'natural model system' (2000), Chem. Commun. (Camb.), 1, 2501-2502.
[Herrera-Camacho 2004] Herrera-Camacho, I.; Lopez-Garcia, A.; Millan-Perez-Pena, L. Aminopeptidase yscCO-II (2004), Handbook of proteolytic enzymes (Barrett, A. J. , Rawlings, N. D. , Woessner, J. F. , eds. ) Academic Press, 1, 1016-1017.
[Odintsov 2005] Odintsov, S.G.; Sabala, I.; Bourenkov, G.; Rybin, V.; Bochtler, M. Staphylococcus aureus aminopeptidase S is a founding member of a new peptidase clan (2005), J. Biol. Chem., 280, 27792-27799.
[Arima 2006] Arima, J.; Uesugi, Y.; Uraji, M.; Yatsushiro, S.; Tsuboi, S.; Iwabuchi, M.; Hatanaka, T. Modulation of Streptomyces leucine aminopeptidase by calcium: identification and functional analysis of key residues in activation and stabilization by calcium (2006), J. Biol. Chem., 281, 5885-5894.
[Hasselgren 2001] Hasselgren, C.; Park, H.I.; Ming, L.J. Metal ion binding and activation of Streptomyces griseus dinuclear aminopeptidase: cadmium(II) binding as a model (2001), J. Biol. Inorg. Chem., 6, 120-127.
[Herrera-Camacho 2000] Herrera-Camacho, I.; Morales-Monterrosas, R.; Quiroz-Alvarez, R. Aminopeptidase yscCo-II: a new cobalt-dependent aminopeptidase from yeast-purification and biochemical characterization (2000), Yeast, 16, 219-229.
[Ercan 2006] Ercan, A.; Park, H.I.; Ming, L.-J. A moonlighting dizinc aminopeptidase from Streptomyces griseus: mechanisms for peptide hydrolysis and the 4 x 1010-fold acceleration of the alternative phosphodiester hydrolysis (2006), Biochemistry, 45, 13779-13793.
[Hershcovitz 2007] Hershcovitz, Y.F.; Gilboa2, R.; Reiland, V.; Shoham, G.; Shoham, Y. Catalytic mechanism of SGAP, a double-zinc aminopeptidase from Streptomyces griseus (2007), FEBS J., 274, 3864-3876.
[Ercan 2010] Ercan, A.; Tay, W.M.; Grossman, S.H.; Ming, L.J. Mechanistic role of each metal ion in Streptomyces dinuclear aminopeptidase: PEPTIDE hydrolysis and 7x10(10)-fold rate enhancement of phosphodiester hydrolysis (2010), J. Inorg. Biochem., 104, 19-29.